# The TMEM242 Protein Complex Assembly Factor (TMEM242) Family (TC 8.A.181)

Transporter Classification Database family. Class 8: Accessory Factors Involved in Transport; subclass 8.A: Auxiliary transport proteins. 4 transport systems.

8.A.181.1.1  TMEM242 of 141 aas and 2 TMSs. TMEM70 and TMEM242 help to assemble the rotor ring of human ATP synthase and interact with assembly factors for complex I (Carroll et al. 2021). See family description for details.
  Example: TMEM242 of Homo sapiens
  Protein: TMEM242 (Q9NWH2) - Transmembrane protein 242 - Homo sapiens (Human) - 2 TMS - Membrane / Multi-pass membrane protein

8.A.181.1.2  Uncharacterized protein of 148 aas and 2 TMSs.
  Example: UP of Fasciola hepatica (liver fluke)
  Protein: THD25516.1 - hypothetical protein D915_003538 - Fasciola hepatica - 2 TMS

8.A.181.1.3  Protein Chibby isoform 1, PKD2 interactor, Golgi and endoplasmic reticulum associated 1, of 114 aas and 2 TMSs.
  Example: Chibby of Schistosoma japonicum
  Protein: TNN12936.1 - Protein Chibby isoform 1 - Schistosoma japonicum - 2 TMS

8.A.181.1.4  Uncharacterized protein of 163 aas and 2 or 3 TMSs.
  Example: UP of Sparganum proliferum
  Protein: VZI44309.1 - unnamed protein product - Sparganum proliferum - 2 TMS